Regulon: L21_leader regulon
Species: Lactobacillus brevis ATCC 367
Database: RegPrecise 3
Biological process: Ribosome biogenesis
Regulator family: RF00559
Regulog: L21_leader - Lactobacillaceae
Regulator type: RNA regulatory element
Size: 3 genes in 1 operons
Method: comparative genomics reconstruction; positions are relative to the first gene's start codon

Regulated operons:
Operon rplU-ysxB-rpmA
  Element: TCCACAGCTGCAACC... at -99 (score 61.4)
  rplU (LVIS_0985): LSU ribosomal protein L21p
  ysxB (LVIS_0984): FIG139598: Potential ribosomal protein
  rpmA (LVIS_0983): LSU ribosomal protein L27p
